# CSNK2B
Organism: Homo sapiens
Identifier: P67870
Protein name: Casein kinase II subunit beta

Regulation collected from pathway and interaction resources:
- CSNK2A1 (Casein kinase II subunit alpha) acts on CSNK2B [BioGRID, DIP, HINT, HPRD, HuRI, IntAct, Kinexus, Lit-BM-17, PhosphoPoint, PhosphoSite, SPIKE, Wang, iPTMnet, phosphoELM; PMID 10094392, 29778533, 7768894, 10512750, 10561590, 10799509, 11092945, 11574463, 11710515, 11827172, 12628923, 12769847, 12901717, 19011756, 19592636, 21282530, 21968188, 22506723, 23555304, 24175891, 24535599, 24594356, 25519132, 25852190, 26711270, 29997244, 30279146, 32707033, 33961781, 35271311, 36833176, 38225382, 9188720, 9571630, 14667819, 21988832, 32296183, 32814053, 17081983, 1939094, 8269941, 18560763, 21777522, 27705803, 16713569]
- CSNK2A2 (Casein kinase II subunit alpha') acts on CSNK2B [DIP, HINT, HPRD, HuRI, IntAct, Kinexus, Lit-BM-17, NetworKIN, PhosphoPoint, PhosphoSite, SPIKE, Wang, iPTMnet, phosphoELM; PMID 7768894, 10094392, 10561590, 10799509, 19011756, 21486957, 23555304, 26496610, 30279146, 32707033, 33961781, 35271311, 9188720, 9571630, 14667819, 21988832, 32296183, 17081983, 17570479, 1939094, 8269941, 23455922, 27705803, 12032843, 16713569]
- CSNK2B (Casein kinase II subunit beta) acts on CSNK2B [DIP, HINT, HPRD, HPRD-phos, IntAct, Lit-BM-17, PhosphoSite, SIGNOR, iPTMnet, phosphoELM; PMID 7768894, 10094392, 10357806, 10561590, 11092945, 11574463, 11710515, 12628923, 18824508, 1939094, 21282530, 21675959, 22506723, 23555304, 24175891, 24594356, 36949045, 9188720, 9571630, 18691976, 19651622, 20068231, 14667819, 21988832, 17081983]
- CDK1 (Cyclin-dependent kinase 1) activates CSNK2B [HPRD, HPRD-phos, Kinexus, NetworKIN, PhosphoPoint, PhosphoSite, SIGNOR, SPIKE, iPTMnet, phosphoELM; PMID 18669648, 18691976, 19007248, 20068231, 20230923, 7578274, 12551973, 17081983, 17570479, 1939094, 16335537, 19581576, 25788269, 12396231, 19387552]
- TP53 (Cellular tumor antigen p53) inhibits CSNK2B [HINT, HPRD, SPIKE; PMID 12393879, 12628923, 21675959, 22653443, 10214938, 10747897, 10951572, 11709713, 11883897, 11180407, 16713569]
- MAPK14 (Mitogen-activated protein kinase 14) activates CSNK2B [ACSN, HPRD, Macrophage, NetworKIN, PhosphoPoint, Wang; PMID 10747897, 11274345, 12697810, 15649893, 16648474, 17255949, 17570479, 15371334, 17072322]
- MAPK11 (Mitogen-activated protein kinase 11) activates CSNK2B [ACSN, Wang; PMID 10747897, 11274345, 12697810, 15649893, 16648474, 17255949]
- ARAF (Serine/threonine-protein kinase A-Raf) acts on CSNK2B [HINT, HPRD, Lit-BM-17, PhosphoPoint, SPIKE; PMID 10094392, 9042965, 16713569]
- CHEK1 (Serine/threonine-protein kinase Chk1) acts on CSNK2B [HINT, HPRD, Kinexus, PhosphoPoint, PhosphoSite, SPIKE, iPTMnet; PMID 12902976, 15225637, 15940255]
- CDK11B (Cyclin-dependent kinase 11B) acts on CSNK2B [HINT, HPRD, PhosphoSite, phosphoELM; PMID 33961781, 35271311]
- LYN (Tyrosine-protein kinase Lyn) acts on CSNK2B [HPRD, InnateDB, PhosphoPoint, SPIKE; PMID 14667819, 16713569]
- PRKCZ (Protein kinase C zeta type) acts on CSNK2B [BioGRID, HPRD, InnateDB, PhosphoPoint, SPIKE; PMID 10764587, 16713569]
- CDK20 (Cyclin-dependent kinase 20) acts on CSNK2B [HPRD, Lit-BM-17, PhosphoSite, phosphoELM; PMID 18508765]
- Signalling regulators without a cited paper, each acts on CSNK2B: CDK10, CDK12, CDK13, CDK16, CDK17, CDK18, CDK19, CDK2, CDK3, CDK4, CDK5, CDK6, CDK7, CDK8, CDK9 [HPRD, PhosphoSite, phosphoELM]
- AR (Androgen receptor) regulates transcription of CSNK2B [HTRIdb; PMID 20610535]
- ETS1 (Protein C-ets-1) induces transcription of CSNK2B [ENCODE-proximal, PAZAR, RegNetwork, TRED, TRRUST, DoRothEA confidence A; PMID 11389726]
- FOXP3 (Forkhead box protein P3) regulates transcription of CSNK2B [HTRIdb; PMID 20554955]
- Phosphorylation at Ser2 by CSNK2B [HPRD, KEA, SIGNOR, phosphoELM; PMID 18691976, 1939094, 19651622, 20068231, 17081983]; CSNK2A2 [HPRD, KEA, PhosphoSite, phosphoELM; PMID 17081983, 17570479, 1939094, 8269941]; CSNK2A1 [HPRD, KEA, PhosphoSite, phosphoELM; PMID 17081983, 1939094, 8269941]
- Phosphorylation at Ser3 by CSNK2B [HPRD, KEA, RLIMS-P, phosphoELM; PMID 18691976, 1939094, 19651622, 20068231, 17081983, 8119294]; CSNK2A1 [HPRD, KEA, PhosphoSite, phosphoELM; PMID 17081983, 1939094]; CSNK2A2 [HPRD, KEA, PhosphoSite, phosphoELM; PMID 17081983, 1939094]
- Phosphorylation at Ser209 by CDK1 [HPRD, KEA, PhosphoSite, SIGNOR, phosphoELM; PMID 18669648, 18691976, 19007248, 20068231, 20230923, 7578274, 12551973, 17081983, 17570479, 1939094]; CDK2 [HPRD, PhosphoSite, phosphoELM]; CDK3 [HPRD, PhosphoSite, phosphoELM]; CDK5 [HPRD, PhosphoSite, phosphoELM]; CDK10 [HPRD, PhosphoSite, phosphoELM]; CDK4 [HPRD, PhosphoSite, phosphoELM]; CDK6 [HPRD, PhosphoSite, phosphoELM]; CDK7 [HPRD, PhosphoSite, phosphoELM]; CDK8 [HPRD, PhosphoSite, phosphoELM]; CDK19 [HPRD, PhosphoSite, phosphoELM]; CDK11B [HPRD, PhosphoSite, phosphoELM]; CDK9 [HPRD, PhosphoSite, phosphoELM]; CDK13 [HPRD, PhosphoSite, phosphoELM]; CDK12 [HPRD, PhosphoSite, phosphoELM]; CDK16 [HPRD, PhosphoSite, phosphoELM]; CDK17 [HPRD, PhosphoSite, phosphoELM]; CDK18 [HPRD, PhosphoSite, phosphoELM]; CDK20 [HPRD, PhosphoSite, phosphoELM]
- Phosphorylation at Thr213 by CHEK1 [HPRD, KEA, PhosphoSite; PMID 15225637]
- Binding partners, no direction known: ACVRL1 [Lit-BM-17, Wang; PMID 19592636]; BTF3 [HPRD, Lit-BM-17, SPIKE; PMID 10094400, 16713569]; CACNA1A [InnateDB, Lit-BM-17; PMID 21078624]; CDC25B [HPRD, SPIKE; PMID 12527891, 16713569]; CDKN1A [HPRD, SPIKE; PMID 10679299, 16713569]; CENPB [HINT, IntAct; PMID 35271311, 21900206]; COIL [HPRD, SPIKE; PMID 16713569]; EIF2S2 [HPRD, Lit-BM-17, SPIKE; PMID 12901717, 16713569]; FAF1 [HPRD, SPIKE; PMID 10094392, 11378439, 11713579, 16713569]; FGF1 [HPRD, SPIKE; PMID 12145206, 16713569]; FIBP [HPRD, SPIKE; PMID 12145206, 16713569]; GADD45GIP1 [HPRD, SPIKE; PMID 11710515, 16713569]; HIRIP3 [HINT, Lit-BM-17; PMID 17391060, 33961781, 35271311]; LYST [HINT, HPRD, Lit-BM-17, SPIKE; PMID 11984006, 35271311, 16713569]; MBD4 [HPRD, SPIKE; PMID 14667819, 16713569]; NMT2 [HINT, IntAct; PMID 35271311, 21900206]; NOLC1 [BioGRID, HPRD, SPIKE; PMID 9013635, 16713569, 17038328]; PACS1 [Lit-BM-17, SPIKE; PMID 16977309]; PHRF1 [HINT, IntAct; PMID 33961781, 21988832]; PIN1 [HPRD, SPIKE; PMID 11940573, 16713569]; PRKAB2 [HINT, Lit-BM-17; PMID 19616115, 21988832]; RAF1 [SPIKE; PMID 15940255]; RBM39 [HINT, HuRI, IntAct; PMID 35271311, 32296183]; RNF2 [HINT, InnateDB, IntAct; PMID 21282530, 33961781, 35271311, 24457600]; RPL41 [HINT, HPRD; PMID 11710515, 9299532]; RPL5 [BioGRID, HINT, HPRD, Lit-BM-17, SPIKE; PMID 8806611, 9042965, 10094392, 10491318, 11710515, 9738462, 14667819, 16713569]; RPS6KA2 [HINT, IntAct, SPIKE; PMID 32707033, 33961781, 21988832, 15940255]; RPS6KA3 [HINT, IntAct, SPIKE; PMID 10094392, 32707033, 33961781, 35271311]; RPS6KA5 [HINT, IntAct; PMID 32707033, 33961781, 21988832]; SHMT1 [HPRD, SPIKE; PMID 10549165, 16713569]
- Binding partners, no direction known: SHMT2 [HPRD, SPIKE; PMID 10549165, 16713569]; SIRT1 [IntAct, Lit-BM-17, SPIKE; PMID 21968188, 16713569]; TNFAIP1 [HINT, Lit-BM-17; PMID 19851886, 31901862]; TOP2B [HINT, HPRD, SPIKE; PMID 11710515, 35271311, 16713569]; ZNF44 [HPRD, SPIKE; PMID 14667819, 17145710]; ZNHIT1 [HPRD, SPIKE; PMID 14667819, 16713569]

Intercellular roles and location: extracellular, intracellular, receptor
NetPath pathways: Fibroblast growth factor-1 (FGF1)